Pathway: mycolic acid biosynthesis
Organism: Mycobacterium bovis (strain ATCC BAA-935 / AF2122/97)

Class: Lipid metabolism

Member: Biotin-dependent acetyl-/propionyl-coenzyme A carboxylase beta6 subunit, gene accD6 (BQ2027_MB2271), UniProt P63408, EC 2.1.3.15, 2.1.3.-
  N(6)-carboxybiotinyl-L-lysyl-[protein] + acetyl-CoA => N(6)-biotinyl-L-lysyl-[protein] + malonyl-CoA [RHEA:54728]
  N(6)-carboxybiotinyl-L-lysyl-[protein] + propanoyl-CoA => methylmalonyl-CoA + N(6)-biotinyl-L-lysyl-[protein] [RHEA:66612]
  Evidence for the pathway: by similarity
Member: Hydroxymycolate synthase MmaA4, gene cmaA (BQ2027_MB0661C), UniProt Q7U1K1, EC 2.1.1.-
  Function: Involved in the biosynthesis of hydroxymycolate, a common precursor of oxygenated mycolic acids (methoxymycolate and ketomycolate). Probably transfers a methyl group from the S-adenosylmethionine (SAM) cofactor and, subsequently or simultaneously, a water molecule onto the double bound of ethylene substrates, leading to the formation of the hydroxylated product at the distal position.
Member: Cyclopropane mycolic acid synthase 2, gene cmaA2 (BQ2027_MB0515C), UniProt P0A5P1, EC 2.1.1.79
  a 1-acyl-2-(9Z)-enoyl-sn-glycero-3-phospholipid + S-adenosyl-L-methionine = a 1-acyl-2-(9-cyclopronane)-acyl-sn-glycero-3-phospholipid + S-adenosyl-L-homocysteine + H(+) [RHEA:11988]
  Location: Cytoplasm
  Function: Catalyzes the formation of trans cyclopropanated ketomycolate or methoxymycolate through the conversion of a double bond to a cyclopropane ring at the proximal position of an oxygenated mycolic acid via the transfer of a methylene group from S-adenosyl-L-methionine. In the absence of MmaA2, CmaA2 has a non-specific cis-cyclopropanating activity and is able to catalyze the conversion of a double bond to a cis cyclopropane ring at the distal position of an alpha mycolic acid. Cyclopropanated mycolic acids are key factors participating in cell envelope permeability, host immunomodulation and persistence (By similarity).
Member: Methoxy mycolic acid synthase MmaA3, gene cmaB (BQ2027_MB0662C), UniProt Q7U1K0, EC 2.1.1.-
  Function: Involved in the biosynthesis of methoxymycolic acid. It catalyzes the O-methylation of the hydroxy group of the hydroxymycolate to form a methyl ether.
Member: Cyclopropane mycolic acid synthase MmaA2, gene cmaC (BQ2027_MB0663C), UniProt Q7U1J9, EC 2.1.1.79
  a 1-acyl-2-(9Z)-enoyl-sn-glycero-3-phospholipid + S-adenosyl-L-methionine = a 1-acyl-2-(9-cyclopronane)-acyl-sn-glycero-3-phospholipid + S-adenosyl-L-homocysteine + H(+) [RHEA:11988]
  Function: Catalyzes the conversion of a double bond to a cis cyclopropane ring at the distal position of an alpha mycolic acid via the transfer of a methylene group from S-adenosyl-L-methionine. MmaA2 also catalyzes the biosynthesis of the cis-cyclopropanated methoxymycolates. Cyclopropanated mycolic acids are key factors participating in cell envelope permeability, host immunomodulation and persistence (By similarity).
Member: Mycolic acid methyltransferase MmaA1, gene cmaD (BQ2027_MB0664C), UniProt P0A5Q1, EC 2.1.1.-
  Function: Involved in the conversion of a cis-olefin into a trans-olefin with concomitant introduction of an allylic methyl branch at the proximal position of the precursor to both the methoxy and ketomycolic acids. It directly affects the cis- to trans ratio and indirectly affects the keto to methoxy ratio (By similarity).
Member: Mycobacterial beta-ketoacyl-[acyl-carrier-protein] synthase III, gene fabH (BQ2027_MB0547C), UniProt P0A575, EC 2.3.1.301
  dodecanoyl-CoA + malonyl-[ACP] + H(+) => 3-oxotetradecanoyl-[ACP] + CO2 + CoA [RHEA:43640]
  Location: Cytoplasm
  Function: Catalyzes the condensation reaction of fatty acid synthesis by the addition to an acyl acceptor of two carbons from malonyl-ACP. Catalyzes the first condensation reaction which initiates fatty acid synthesis and may therefore play a role in governing the total rate of fatty acid production. Possesses both acetoacetyl-ACP synthase and acetyl transacylase activities. Its substrate specificity determines the biosynthesis of branched-chain and/or straight-chain of fatty acids.
  Evidence for the pathway: by sequence model
Member: Long-chain-fatty-acid--AMP ligase FadD32, gene fadD32 (BQ2027_MB3831C), UniProt Q7TTR2, EC 6.2.1.20
  a long-chain fatty acid + holo-[ACP] + ATP => a long-chain fatty acyl-[ACP] + AMP + diphosphate [RHEA:45588]
  Function: Involved in the biosynthesis of mycolic acids (By similarity). Catalyzes the activation of long-chain fatty acids as acyl-adenylates (acyl-AMP), which are then transferred to the phosphopantetheine arm of the polyketide synthase Pks13 for further chain extension (By similarity).
  Evidence for the pathway: by similarity
Member: Enoyl-[acyl-carrier-protein] reductase [NADH], gene inhA (BQ2027_MB1520), UniProt P0A5Y7, EC 1.3.1.9
  a (2E)-enoyl-[ACP] + NADH + H(+) => a 2,3-saturated acyl-[ACP] + NAD(+) [RHEA:10240]
  a (2E)-enoyl-CoA + NADH + H(+) => a 2,3-saturated acyl-CoA + NAD(+) [RHEA:18177]
  Function: Enoyl-ACP reductase of the type II fatty acid syntase (FAS-II) system, which is involved in the biosynthesis of mycolic acids, a major component of mycobacterial cell walls. Catalyzes the NADH-dependent reduction of the double bond of 2-trans-enoyl-[acyl-carrier protein], an essential step in the fatty acid elongation cycle of the FAS-II pathway. Shows preference for long-chain fatty acyl thioester substrates, and can also use 2-trans-enoyl-CoAs as alternative substrates. The mycobacterial FAS-II system utilizes the products of the FAS-I system as primers to extend fatty acyl chain lengths up to C56, forming the meromycolate chain that serves as the precursor for final mycolic acids.
  Function: Is the primary target of the first-line antitubercular drug isoniazid (INH) and of the second-line drug ethionamide (ETH) (PubMed:12406221). Overexpressed inhA confers INH and ETH resistance to M.bovis (PubMed:12406221). The mechanism of isoniazid action against InhA is covalent attachment of the activated form of the drug to the nicotinamide ring of NAD and binding of the INH-NAD adduct to the active site of InhA (By similarity). Similarly, the ETH-NAD adduct binds InhA (By similarity).
  Evidence for the pathway: by similarity
Member: 3-oxoacyl-[acyl-carrier-protein] synthase 1, gene kasA (BQ2027_MB2269), UniProt P63455, EC 2.3.1.293
  an ultra-long-chain mono-unsaturated fatty acyl-[ACP] + malonyl-[ACP] + H(+) => a 3-oxo-ultra-long-chain mono-unsaturated fatty acyl-[ACP] + holo-[ACP] + CO2 [RHEA:65312]
  Location: Cytoplasm
  Function: Part of the mycobacterial fatty acid elongation system FAS-II, which is involved in mycolic acid biosynthesis. Catalyzes the elongation of long chain acyl-ACP substrates by the addition of two carbons from malonyl-ACP to an acyl acceptor. Involved in the initial extension of the mycolate chain and forms monounsaturated fatty acids that averaged 40 carbons in length.
  Evidence for the pathway: by similarity
Member: 3-oxoacyl-[acyl-carrier-protein] synthase 2, gene kasB (BQ2027_MB2270), UniProt P63457, EC 2.3.1.294
  an ultra-long-chain di-unsaturated fatty acyl-[ACP] + malonyl-[ACP] + H(+) => a 3-oxo-ultra-long-chain di-unsaturated fatty acyl-[ACP] + holo-[ACP] + CO2 [RHEA:65308]
  Location: Cytoplasm
  Evidence for the pathway: by similarity
Member: 3-oxoacyl-[acyl-carrier-protein] reductase MabA, gene mabA (BQ2027_MB1519), UniProt P0A5Y5, EC 1.1.1.100
  a 3-oxoacyl-[ACP] + NADPH + H(+) => a (3R)-hydroxyacyl-[ACP] + NADP(+) [RHEA:17397]
  Location: Secreted, cell wall
  Function: Part of the mycobacterial fatty acid elongation system FAS-II, which is involved in mycolic acid biosynthesis. Catalyzes the NADPH-dependent reduction of beta-ketoacyl derivatives, the second step of the FAS-II elongation cycle.
  Evidence for the pathway: by similarity
